Curated chemical-gene interactions, Comparative Toxicogenomics Database
Organism: Rattus norvegicus

Effects on cell and tissue processes:
- [Ethanol affects amino acid metabolic process] which results in increased abundance of the compound, in Serum (PMID 38341112)
- wuji wan formula inhibits the reaction [[Ethanol affects amino acid metabolic process] which results in increased abundance of the compound], in Serum (PMID 38341112)

Compound: Norleucine (MeSH D009646)
